MNXR200917: (4-O-methyl)-D-glucuronate--lignin esterase

Reaction: a 4-O-methyl-alpha-D-glucuronosyl ester derivative (MNXM1133665) + H2O (WATER) = 4-O-methyl-alpha-D-glucuronate derivative (MNXM1133666) + an alcohol
Not balanced or not checked.
EC numbers: 3.1.1.117 ((4-O-methyl)-D-glucuronate--lignin esterase)

The same reaction in each source database:
- Rhea 67452: a 4-O-methyl-alpha-D-glucuronosyl ester derivative + H2O = 4-O-methyl-alpha-D-glucuronate derivative + an alcohol + H(+)
